Coumestrol (part 4 of 8)
Homo sapiens, Comparative Toxicogenomics Database, MeSH D003375

- [Coumestrol co-treated with Resveratrol] results in increased expression of EXO1 mRNA (PMID 19167446)
- [Coumestrol co-treated with 2,3-bis(3'-hydroxybenzyl)butyrolactone] results in decreased expression of EXOC2 mRNA (PMID 19167446)
- [Coumestrol co-treated with Resveratrol] results in increased expression of EXOSC2 mRNA (PMID 19167446)
- [Coumestrol co-treated with 2,3-bis(3'-hydroxybenzyl)butyrolactone] results in decreased expression of EXT1 mRNA (PMID 19167446)
- [Coumestrol co-treated with 2,3-bis(3'-hydroxybenzyl)butyrolactone] results in increased expression of EZH2 mRNA (PMID 19167446)
- [Coumestrol co-treated with Resveratrol] results in increased expression of EZH2 mRNA (PMID 19167446)
- [Coumestrol co-treated with 2,3-bis(3'-hydroxybenzyl)butyrolactone] results in decreased expression of EZR mRNA (PMID 19167446)
- [Coumestrol co-treated with 2,3-bis(3'-hydroxybenzyl)butyrolactone] results in decreased expression of F2RL1 mRNA (PMID 19167446)
- [Coumestrol co-treated with Resveratrol] results in increased expression of FADS1 mRNA (PMID 19167446)
- [Coumestrol co-treated with 2,3-bis(3'-hydroxybenzyl)butyrolactone] results in decreased expression of FAM107B mRNA (PMID 19167446)
- [Coumestrol co-treated with Resveratrol] results in decreased expression of FAM107B mRNA (PMID 19167446)
- [Coumestrol co-treated with 2,3-bis(3'-hydroxybenzyl)butyrolactone] results in decreased expression of FAM110B mRNA (PMID 19167446)
- [Coumestrol co-treated with Resveratrol] results in decreased expression of FAM110B mRNA (PMID 19167446)
- [Coumestrol co-treated with Resveratrol] results in decreased expression of FAM110C mRNA (PMID 19167446)
- [Coumestrol co-treated with 2,3-bis(3'-hydroxybenzyl)butyrolactone] results in increased expression of FAM111A mRNA (PMID 19167446)
- [Coumestrol co-treated with Resveratrol] results in increased expression of FAM111A mRNA (PMID 19167446)
- [Coumestrol co-treated with Resveratrol] results in increased expression of FAM111B mRNA (PMID 19167446)
- [Coumestrol co-treated with 2,3-bis(3'-hydroxybenzyl)butyrolactone] results in decreased expression of FAM149B1 mRNA (PMID 19167446)
- [Coumestrol co-treated with Resveratrol] results in decreased expression of FAM149B1 mRNA (PMID 19167446)
- [Coumestrol co-treated with Resveratrol] results in decreased expression of FAM161B mRNA (PMID 19167446)
- [Coumestrol co-treated with Resveratrol] results in decreased expression of FAM171B mRNA (PMID 19167446)
- [Coumestrol co-treated with 2,3-bis(3'-hydroxybenzyl)butyrolactone] results in decreased expression of FAM43A mRNA (PMID 19167446)
- [Coumestrol co-treated with Resveratrol] results in decreased expression of FAM43A mRNA (PMID 19167446)
- [Coumestrol co-treated with Resveratrol] results in increased expression of FANCA mRNA (PMID 19167446)
- [Coumestrol co-treated with 2,3-bis(3'-hydroxybenzyl)butyrolactone] results in increased expression of FANCD2 mRNA (PMID 19167446)
- [Coumestrol co-treated with Resveratrol] results in increased expression of FANCD2 mRNA (PMID 19167446)
- [Coumestrol co-treated with 2,3-bis(3'-hydroxybenzyl)butyrolactone] results in increased expression of FANCG mRNA (PMID 19167446)
- [Coumestrol co-treated with Resveratrol] results in increased expression of FANCG mRNA (PMID 19167446)
- [Coumestrol co-treated with 2,3-bis(3'-hydroxybenzyl)butyrolactone] results in increased expression of FANCI mRNA (PMID 19167446)
- [Coumestrol co-treated with Resveratrol] results in increased expression of FANCI mRNA (PMID 19167446)
- [Coumestrol co-treated with 2,3-bis(3'-hydroxybenzyl)butyrolactone] results in increased expression of FANCL mRNA (PMID 19167446)
- [Coumestrol co-treated with Resveratrol] results in increased expression of FANCL mRNA (PMID 19167446)
- [Coumestrol co-treated with 2,3-bis(3'-hydroxybenzyl)butyrolactone] results in decreased expression of FBXO38 mRNA (PMID 19167446)
- [Coumestrol co-treated with 2,3-bis(3'-hydroxybenzyl)butyrolactone] results in increased expression of FBXO5 mRNA (PMID 19167446)
- [Coumestrol co-treated with Resveratrol] results in increased expression of FBXO5 mRNA (PMID 19167446)
- [Coumestrol co-treated with 2,3-bis(3'-hydroxybenzyl)butyrolactone] results in increased expression of FCMR mRNA (PMID 19167446)
- [Coumestrol co-treated with 2,3-bis(3'-hydroxybenzyl)butyrolactone] results in increased expression of FDFT1 mRNA (PMID 19167446)
- [Coumestrol co-treated with Resveratrol] results in increased expression of FDFT1 mRNA (PMID 19167446)
- [Coumestrol co-treated with Resveratrol] results in increased expression of FDPS mRNA (PMID 19167446)
- [Coumestrol co-treated with 2,3-bis(3'-hydroxybenzyl)butyrolactone] results in increased expression of FEN1 mRNA (PMID 19167446)
- [Coumestrol co-treated with Resveratrol] results in increased expression of FEN1 mRNA (PMID 19167446)
- [Coumestrol co-treated with 2,3-bis(3'-hydroxybenzyl)butyrolactone] results in decreased expression of FERMT2 mRNA (PMID 19167446)
- [Coumestrol co-treated with Resveratrol] results in increased expression of FHL2 mRNA (PMID 19167446)
- [Coumestrol co-treated with 2,3-bis(3'-hydroxybenzyl)butyrolactone] results in increased expression of FIBP mRNA (PMID 19167446)
- [Coumestrol co-treated with 2,3-bis(3'-hydroxybenzyl)butyrolactone] results in increased expression of FIGNL1 mRNA (PMID 19167446)
- [Coumestrol co-treated with Resveratrol] results in increased expression of FIGNL1 mRNA (PMID 19167446)
- [Coumestrol co-treated with 2,3-bis(3'-hydroxybenzyl)butyrolactone] results in decreased expression of FILIP1L mRNA (PMID 19167446)
- [Coumestrol co-treated with 2,3-bis(3'-hydroxybenzyl)butyrolactone] results in increased expression of FIRRM mRNA (PMID 19167446)
- [Coumestrol co-treated with Resveratrol] results in increased expression of FIRRM mRNA (PMID 19167446)
- [Coumestrol co-treated with 2,3-bis(3'-hydroxybenzyl)butyrolactone] results in increased expression of FKBP11 mRNA (PMID 19167446)
- [Coumestrol co-treated with Resveratrol] results in increased expression of FKBP11 mRNA (PMID 19167446)
- [Coumestrol co-treated with 2,3-bis(3'-hydroxybenzyl)butyrolactone] results in increased expression of FKBP4 mRNA (PMID 19167446)
- [Coumestrol co-treated with Resveratrol] results in increased expression of FKBP4 mRNA (PMID 19167446)
- [Coumestrol co-treated with Resveratrol] results in increased expression of FKBP5 mRNA (PMID 19167446)
- [Coumestrol co-treated with 2,3-bis(3'-hydroxybenzyl)butyrolactone] results in decreased expression of FLCN mRNA (PMID 19167446)
- [Coumestrol co-treated with 2,3-bis(3'-hydroxybenzyl)butyrolactone] results in decreased expression of FNBP1 mRNA (PMID 19167446)
- [Coumestrol co-treated with 2,3-bis(3'-hydroxybenzyl)butyrolactone] results in decreased expression of FNBP1L mRNA (PMID 19167446)
- [Coumestrol co-treated with 2,3-bis(3'-hydroxybenzyl)butyrolactone] results in decreased expression of FOS mRNA (PMID 19167446)
- [Coumestrol co-treated with 2,3-bis(3'-hydroxybenzyl)butyrolactone] results in increased expression of FOXM1 mRNA (PMID 19167446)
- [Coumestrol co-treated with Resveratrol] results in increased expression of FOXM1 mRNA (PMID 19167446)
- [Coumestrol co-treated with 2,3-bis(3'-hydroxybenzyl)butyrolactone] results in decreased expression of FOXO3 mRNA (PMID 19167446)
- [Coumestrol co-treated with 2,3-bis(3'-hydroxybenzyl)butyrolactone] results in decreased expression of FOXP2 mRNA (PMID 19167446)
- [Coumestrol co-treated with Resveratrol] results in increased expression of FOXRED2 mRNA (PMID 19167446)
- [Coumestrol co-treated with 2,3-bis(3'-hydroxybenzyl)butyrolactone] results in decreased expression of FRMD6 mRNA (PMID 19167446)
- [Coumestrol co-treated with Resveratrol] results in decreased expression of FRMD6 mRNA (PMID 19167446)
- [Coumestrol co-treated with 2,3-bis(3'-hydroxybenzyl)butyrolactone] results in decreased expression of FSCN1 mRNA (PMID 19167446)
- [Coumestrol co-treated with Resveratrol] results in decreased expression of FUCA1 mRNA (PMID 19167446)
- [Coumestrol co-treated with Resveratrol] results in increased expression of FYB2 mRNA (PMID 19167446)
- [Coumestrol co-treated with 2,3-bis(3'-hydroxybenzyl)butyrolactone] results in decreased expression of FYCO1 mRNA (PMID 19167446)
- [Coumestrol co-treated with Resveratrol] results in decreased expression of FZD2 mRNA (PMID 19167446)
- [Coumestrol co-treated with 2,3-bis(3'-hydroxybenzyl)butyrolactone] results in increased expression of G2E3 mRNA (PMID 19167446)
- [Coumestrol co-treated with 2,3-bis(3'-hydroxybenzyl)butyrolactone] results in increased expression of G3BP2 mRNA (PMID 19167446)
- [Coumestrol co-treated with 2,3-bis(3'-hydroxybenzyl)butyrolactone] results in increased expression of GABPB2 mRNA (PMID 19167446)
- [Coumestrol co-treated with 2,3-bis(3'-hydroxybenzyl)butyrolactone] results in decreased expression of GADD45A mRNA (PMID 19167446)
- [Coumestrol co-treated with 2,3-bis(3'-hydroxybenzyl)butyrolactone] results in decreased expression of GALNS mRNA (PMID 19167446)
- [Coumestrol co-treated with 2,3-bis(3'-hydroxybenzyl)butyrolactone] results in decreased expression of GALNT1 mRNA (PMID 19167446)
- [Coumestrol co-treated with 2,3-bis(3'-hydroxybenzyl)butyrolactone] results in decreased expression of GALNT10 mRNA (PMID 19167446)
- [Coumestrol co-treated with Resveratrol] results in decreased expression of GALNT10 mRNA (PMID 19167446)
- [Coumestrol co-treated with 2,3-bis(3'-hydroxybenzyl)butyrolactone] results in decreased expression of GALNT7 mRNA (PMID 19167446)
- [Coumestrol co-treated with Resveratrol] results in decreased expression of GALNT7 mRNA (PMID 19167446)
- [Coumestrol co-treated with 2,3-bis(3'-hydroxybenzyl)butyrolactone] results in increased expression of GANAB mRNA (PMID 19167446)
- [Coumestrol co-treated with 2,3-bis(3'-hydroxybenzyl)butyrolactone] results in increased expression of GAS2L3 mRNA (PMID 19167446)
- [Coumestrol co-treated with Resveratrol] results in increased expression of GAS2L3 mRNA (PMID 19167446)
- [Coumestrol co-treated with 2,3-bis(3'-hydroxybenzyl)butyrolactone] results in decreased expression of GATA2 mRNA (PMID 19167446)
- [Coumestrol co-treated with 2,3-bis(3'-hydroxybenzyl)butyrolactone] results in decreased expression of GBP2 mRNA (PMID 19167446)
- [Coumestrol co-treated with 2,3-bis(3'-hydroxybenzyl)butyrolactone] results in increased expression of GCHFR mRNA (PMID 19167446)
- [Coumestrol co-treated with Resveratrol] results in increased expression of GCHFR mRNA (PMID 19167446)
- [Coumestrol co-treated with Resveratrol] results in increased expression of GCLM mRNA (PMID 19167446)
- [Coumestrol co-treated with 2,3-bis(3'-hydroxybenzyl)butyrolactone] results in decreased expression of GDF15 mRNA (PMID 19167446)
- [Coumestrol co-treated with 2,3-bis(3'-hydroxybenzyl)butyrolactone] results in decreased expression of GDPD3 mRNA (PMID 19167446)
- [Coumestrol co-treated with Resveratrol] results in decreased expression of GDPD3 mRNA (PMID 19167446)
- [Coumestrol co-treated with 2,3-bis(3'-hydroxybenzyl)butyrolactone] results in increased expression of GEMIN2 mRNA (PMID 19167446)
- [Coumestrol co-treated with 2,3-bis(3'-hydroxybenzyl)butyrolactone] results in increased expression of GFRA1 mRNA (PMID 19167446)
- [Coumestrol co-treated with Resveratrol] results in increased expression of GFRA1 mRNA (PMID 19167446)
- [Coumestrol co-treated with 2,3-bis(3'-hydroxybenzyl)butyrolactone] results in increased expression of GGCT mRNA (PMID 19167446)
- [Coumestrol co-treated with 2,3-bis(3'-hydroxybenzyl)butyrolactone] results in increased expression of GGH mRNA (PMID 19167446)
- [Coumestrol co-treated with Resveratrol] results in increased expression of GGH mRNA (PMID 19167446)
- [Coumestrol co-treated with 2,3-bis(3'-hydroxybenzyl)butyrolactone] results in increased expression of GINS1 mRNA (PMID 19167446)
- [Coumestrol co-treated with Resveratrol] results in increased expression of GINS1 mRNA (PMID 19167446)
- [Coumestrol co-treated with 2,3-bis(3'-hydroxybenzyl)butyrolactone] results in increased expression of GINS2 mRNA (PMID 19167446)
- [Coumestrol co-treated with Resveratrol] results in increased expression of GINS2 mRNA (PMID 19167446)
- [Coumestrol co-treated with 2,3-bis(3'-hydroxybenzyl)butyrolactone] results in increased expression of GINS3 mRNA (PMID 19167446)
- [Coumestrol co-treated with Resveratrol] results in increased expression of GINS3 mRNA (PMID 19167446)
- [Coumestrol co-treated with 2,3-bis(3'-hydroxybenzyl)butyrolactone] results in increased expression of GINS4 mRNA (PMID 19167446)
- [Coumestrol co-treated with Resveratrol] results in increased expression of GLA mRNA (PMID 19167446)
- [Coumestrol co-treated with 2,3-bis(3'-hydroxybenzyl)butyrolactone] results in increased expression of GLE1 mRNA (PMID 19167446)
- [Coumestrol co-treated with Resveratrol] results in decreased expression of GLMP mRNA (PMID 19167446)
- [Coumestrol co-treated with 2,3-bis(3'-hydroxybenzyl)butyrolactone] results in increased expression of GMNN mRNA (PMID 19167446)
- [Coumestrol co-treated with Resveratrol] results in increased expression of GMNN mRNA (PMID 19167446)
- [Coumestrol co-treated with 2,3-bis(3'-hydroxybenzyl)butyrolactone] results in increased expression of GMPS mRNA (PMID 19167446)
- [Coumestrol co-treated with 2,3-bis(3'-hydroxybenzyl)butyrolactone] results in decreased expression of GOLGA2 mRNA (PMID 19167446)
- [Coumestrol co-treated with 2,3-bis(3'-hydroxybenzyl)butyrolactone] results in increased expression of GOT1 mRNA (PMID 19167446)
- [Coumestrol co-treated with 2,3-bis(3'-hydroxybenzyl)butyrolactone] results in increased expression of GPAA1 mRNA (PMID 19167446)
- [Coumestrol co-treated with Resveratrol] results in increased expression of GPAA1 mRNA (PMID 19167446)
- [Coumestrol co-treated with 2,3-bis(3'-hydroxybenzyl)butyrolactone] results in increased expression of GPAT4 mRNA (PMID 19167446)
- [Coumestrol co-treated with Resveratrol] results in increased expression of GPAT4 mRNA (PMID 19167446)
- [Coumestrol co-treated with Resveratrol] results in decreased expression of GPER1 mRNA (PMID 19167446)
- [Coumestrol co-treated with 2,3-bis(3'-hydroxybenzyl)butyrolactone] results in decreased expression of GPRC5A mRNA (PMID 19167446)
- [Coumestrol co-treated with Resveratrol] results in decreased expression of GPRC5A mRNA (PMID 19167446)
- [Coumestrol co-treated with 2,3-bis(3'-hydroxybenzyl)butyrolactone] results in decreased expression of GPRC5C mRNA (PMID 19167446)
- [Coumestrol co-treated with 2,3-bis(3'-hydroxybenzyl)butyrolactone] results in increased expression of GPSM2 mRNA (PMID 19167446)
- [Coumestrol co-treated with Resveratrol] results in increased expression of GPSM2 mRNA (PMID 19167446)
- [Coumestrol co-treated with Resveratrol] results in increased expression of GPX8 mRNA (PMID 19167446)
- [Coumestrol co-treated with 2,3-bis(3'-hydroxybenzyl)butyrolactone] results in decreased expression of GRAMD1A mRNA (PMID 19167446)
- [Coumestrol co-treated with Resveratrol] results in decreased expression of GRAMD1A mRNA (PMID 19167446)
- [Coumestrol co-treated with 2,3-bis(3'-hydroxybenzyl)butyrolactone] results in increased expression of GREB1 mRNA (PMID 19167446)
- [Coumestrol co-treated with Resveratrol] results in increased expression of GREB1 mRNA (PMID 19167446)
- [Coumestrol co-treated with 2,3-bis(3'-hydroxybenzyl)butyrolactone] results in decreased expression of GRHL3 mRNA (PMID 19167446)
- [Coumestrol co-treated with Resveratrol] results in decreased expression of GRHL3 mRNA (PMID 19167446)
- [Coumestrol co-treated with Resveratrol] results in decreased expression of GRN mRNA (PMID 19167446)
- [Coumestrol co-treated with 2,3-bis(3'-hydroxybenzyl)butyrolactone] results in decreased expression of GTF2IRD1 mRNA (PMID 19167446)
- [Coumestrol co-treated with 2,3-bis(3'-hydroxybenzyl)butyrolactone] results in increased expression of GTSE1 mRNA (PMID 19167446)
- [Coumestrol co-treated with Resveratrol] results in increased expression of GTSE1 mRNA (PMID 19167446)
- [Coumestrol co-treated with 2,3-bis(3'-hydroxybenzyl)butyrolactone] results in decreased expression of GULP1 mRNA (PMID 19167446)
- [Coumestrol co-treated with 2,3-bis(3'-hydroxybenzyl)butyrolactone] results in decreased expression of H1-2 mRNA (PMID 19167446)
- [Coumestrol co-treated with 2,3-bis(3'-hydroxybenzyl)butyrolactone] results in decreased expression of H2AC25 mRNA (PMID 19167446)
- [Coumestrol co-treated with 2,3-bis(3'-hydroxybenzyl)butyrolactone] results in decreased expression of H2AC6 mRNA (PMID 19167446)
- [Coumestrol co-treated with Resveratrol] results in decreased expression of H2AC6 mRNA (PMID 19167446)
- [Coumestrol co-treated with 2,3-bis(3'-hydroxybenzyl)butyrolactone] results in decreased expression of H2AC8 mRNA (PMID 19167446)
- [Coumestrol co-treated with 2,3-bis(3'-hydroxybenzyl)butyrolactone] results in increased expression of H2AX mRNA (PMID 19167446)
- [Coumestrol co-treated with Resveratrol] results in increased expression of H2AX mRNA (PMID 19167446)
- [Coumestrol co-treated with 2,3-bis(3'-hydroxybenzyl)butyrolactone] results in increased expression of H2AZ1 mRNA (PMID 19167446)
- [Coumestrol co-treated with Resveratrol] results in increased expression of H2AZ1 mRNA (PMID 19167446)
- [Coumestrol co-treated with 2,3-bis(3'-hydroxybenzyl)butyrolactone] results in increased expression of H2AZ2 mRNA (PMID 19167446)
- [Coumestrol co-treated with 2,3-bis(3'-hydroxybenzyl)butyrolactone] results in decreased expression of H2BC21 mRNA (PMID 19167446)
- [Coumestrol co-treated with 2,3-bis(3'-hydroxybenzyl)butyrolactone] results in decreased expression of H2BC4 mRNA (PMID 19167446)
- [Coumestrol co-treated with 2,3-bis(3'-hydroxybenzyl)butyrolactone] results in decreased expression of H2BC5 mRNA (PMID 19167446)
- [Coumestrol co-treated with Resveratrol] results in decreased expression of H2BC5 mRNA (PMID 19167446)
- [Coumestrol co-treated with 2,3-bis(3'-hydroxybenzyl)butyrolactone] results in decreased expression of H2BC8 mRNA (PMID 19167446)
- [Coumestrol co-treated with Resveratrol] results in decreased expression of H2BC8 mRNA (PMID 19167446)
- [Coumestrol co-treated with 2,3-bis(3'-hydroxybenzyl)butyrolactone] results in decreased expression of H2BC9 mRNA (PMID 19167446)
- [Coumestrol co-treated with 2,3-bis(3'-hydroxybenzyl)butyrolactone] results in decreased expression of H3-3B mRNA (PMID 19167446)
- [Coumestrol co-treated with 2,3-bis(3'-hydroxybenzyl)butyrolactone] results in decreased expression of H3C10 mRNA (PMID 19167446)
- [Coumestrol co-treated with Resveratrol] results in decreased expression of H3C10 mRNA (PMID 19167446)
- [Coumestrol co-treated with 2,3-bis(3'-hydroxybenzyl)butyrolactone] results in decreased expression of H3C4 mRNA (PMID 19167446)
- [Coumestrol co-treated with Resveratrol] results in decreased expression of H3C4 mRNA (PMID 19167446)
- [Coumestrol co-treated with 2,3-bis(3'-hydroxybenzyl)butyrolactone] results in decreased expression of H4C8 mRNA (PMID 19167446)
- [Coumestrol co-treated with 2,3-bis(3'-hydroxybenzyl)butyrolactone] results in increased expression of HACL2 mRNA (PMID 19167446)
- [Coumestrol co-treated with Resveratrol] results in increased expression of HACL2 mRNA (PMID 19167446)
- [Coumestrol co-treated with 2,3-bis(3'-hydroxybenzyl)butyrolactone] results in increased expression of HADH mRNA (PMID 19167446)
- [Coumestrol co-treated with Resveratrol] results in increased expression of HADH mRNA (PMID 19167446)
- [Coumestrol co-treated with Resveratrol] results in increased expression of HASPIN mRNA (PMID 19167446)
- [Coumestrol co-treated with 2,3-bis(3'-hydroxybenzyl)butyrolactone] results in increased expression of HAUS1 mRNA (PMID 19167446)
- [Coumestrol co-treated with Resveratrol] results in increased expression of HAUS1 mRNA (PMID 19167446)
- [Coumestrol co-treated with 2,3-bis(3'-hydroxybenzyl)butyrolactone] results in increased expression of HAUS4 mRNA (PMID 19167446)
- [Coumestrol co-treated with Resveratrol] results in increased expression of HAUS8 mRNA (PMID 19167446)
- [Coumestrol co-treated with 2,3-bis(3'-hydroxybenzyl)butyrolactone] results in decreased expression of HEBP1 mRNA (PMID 19167446)
- [Coumestrol co-treated with 2,3-bis(3'-hydroxybenzyl)butyrolactone] results in increased expression of HELLS mRNA (PMID 19167446)
- [Coumestrol co-treated with Resveratrol] results in increased expression of HELLS mRNA (PMID 19167446)
- [Coumestrol co-treated with 2,3-bis(3'-hydroxybenzyl)butyrolactone] results in decreased expression of HELZ2 mRNA (PMID 19167446)
- [Coumestrol co-treated with 2,3-bis(3'-hydroxybenzyl)butyrolactone] results in decreased expression of HERC1 mRNA (PMID 19167446)
- [Coumestrol co-treated with 2,3-bis(3'-hydroxybenzyl)butyrolactone] results in decreased expression of HES1 mRNA (PMID 19167446)
- [Coumestrol co-treated with 2,3-bis(3'-hydroxybenzyl)butyrolactone] results in increased expression of HIRIP3 mRNA (PMID 19167446)
- [Coumestrol co-treated with Resveratrol] results in increased expression of HIRIP3 mRNA (PMID 19167446)
- [Coumestrol co-treated with Resveratrol] results in decreased expression of HIVEP1 mRNA (PMID 19167446)
- [Coumestrol co-treated with 2,3-bis(3'-hydroxybenzyl)butyrolactone] results in increased expression of HJURP mRNA (PMID 19167446)
- [Coumestrol co-treated with Resveratrol] results in increased expression of HJURP mRNA (PMID 19167446)
- [Coumestrol co-treated with 2,3-bis(3'-hydroxybenzyl)butyrolactone] results in increased expression of HMGA1 mRNA (PMID 19167446)
- [Coumestrol co-treated with 2,3-bis(3'-hydroxybenzyl)butyrolactone] results in increased expression of HMGB1 mRNA (PMID 19167446)
- [Coumestrol co-treated with Resveratrol] results in increased expression of HMGB1 mRNA (PMID 19167446)
- [Coumestrol co-treated with 2,3-bis(3'-hydroxybenzyl)butyrolactone] results in increased expression of HMGB2 mRNA (PMID 19167446)
- [Coumestrol co-treated with Resveratrol] results in increased expression of HMGB2 mRNA (PMID 19167446)
- [Coumestrol co-treated with 2,3-bis(3'-hydroxybenzyl)butyrolactone] results in increased expression of HMGN3 mRNA (PMID 19167446)
- [Coumestrol co-treated with 2,3-bis(3'-hydroxybenzyl)butyrolactone] results in increased expression of HMMR mRNA (PMID 19167446)
- [Coumestrol co-treated with Resveratrol] results in increased expression of HMMR mRNA (PMID 19167446)
- [Coumestrol co-treated with 2,3-bis(3'-hydroxybenzyl)butyrolactone] results in increased expression of HNRNPH1 mRNA (PMID 19167446)
- [Coumestrol co-treated with 2,3-bis(3'-hydroxybenzyl)butyrolactone] results in increased expression of HOXC6 mRNA (PMID 19167446)
- [Coumestrol co-treated with Resveratrol] results in increased expression of HOXC6 mRNA (PMID 19167446)
- [Coumestrol co-treated with 2,3-bis(3'-hydroxybenzyl)butyrolactone] results in increased expression of HPRT1 mRNA (PMID 19167446)
- [Coumestrol co-treated with Resveratrol] results in increased expression of HPRT1 mRNA (PMID 19167446)
- [Coumestrol co-treated with 2,3-bis(3'-hydroxybenzyl)butyrolactone] results in decreased expression of HS6ST2 mRNA (PMID 19167446)
- [Coumestrol co-treated with 2,3-bis(3'-hydroxybenzyl)butyrolactone] results in increased expression of HSD17B6 mRNA (PMID 19167446)
- [Coumestrol co-treated with Resveratrol] results in increased expression of HSP90B1 mRNA (PMID 19167446)
- [Coumestrol co-treated with 2,3-bis(3'-hydroxybenzyl)butyrolactone] results in increased expression of HSPA4L mRNA (PMID 19167446)
- [Coumestrol co-treated with 2,3-bis(3'-hydroxybenzyl)butyrolactone] results in increased expression of HYLS1 mRNA (PMID 19167446)
- [Coumestrol co-treated with Resveratrol] results in increased expression of HYLS1 mRNA (PMID 19167446)
- [Coumestrol co-treated with 2,3-bis(3'-hydroxybenzyl)butyrolactone] results in decreased expression of ICA1 mRNA (PMID 19167446)
- [Coumestrol co-treated with 2,3-bis(3'-hydroxybenzyl)butyrolactone] results in decreased expression of ICE1 mRNA (PMID 19167446)
- [Coumestrol co-treated with 2,3-bis(3'-hydroxybenzyl)butyrolactone] results in increased expression of ICMT mRNA (PMID 19167446)
- [Coumestrol co-treated with 2,3-bis(3'-hydroxybenzyl)butyrolactone] results in decreased expression of ID3 mRNA (PMID 19167446)
- [Coumestrol co-treated with Resveratrol] results in decreased expression of ID3 mRNA (PMID 19167446)
- [Coumestrol co-treated with 2,3-bis(3'-hydroxybenzyl)butyrolactone] results in decreased expression of IDS mRNA (PMID 19167446)
- [Coumestrol co-treated with Resveratrol] results in decreased expression of IDS mRNA (PMID 19167446)
- [Coumestrol co-treated with 2,3-bis(3'-hydroxybenzyl)butyrolactone] results in decreased expression of IER2 mRNA (PMID 19167446)
- [Coumestrol co-treated with 2,3-bis(3'-hydroxybenzyl)butyrolactone] results in decreased expression of IER5 mRNA (PMID 19167446)
- [Coumestrol co-treated with 2,3-bis(3'-hydroxybenzyl)butyrolactone] results in decreased expression of IFI44L mRNA (PMID 19167446)
- [Coumestrol co-treated with 2,3-bis(3'-hydroxybenzyl)butyrolactone] results in decreased expression of IFIT2 mRNA (PMID 19167446)
- [Coumestrol co-treated with 2,3-bis(3'-hydroxybenzyl)butyrolactone] results in increased expression of IFRD2 mRNA (PMID 19167446)
- [Coumestrol co-treated with Resveratrol] results in increased expression of IFRD2 mRNA (PMID 19167446)
- [Coumestrol co-treated with 2,3-bis(3'-hydroxybenzyl)butyrolactone] results in decreased expression of IFT122 mRNA (PMID 19167446)
- [Coumestrol co-treated with Resveratrol] results in decreased expression of IFT122 mRNA (PMID 19167446)
- [Coumestrol co-treated with 2,3-bis(3'-hydroxybenzyl)butyrolactone] results in decreased expression of IFT20 mRNA (PMID 19167446)
- [Coumestrol co-treated with 2,3-bis(3'-hydroxybenzyl)butyrolactone] results in decreased expression of IFT43 mRNA (PMID 19167446)
- [Coumestrol co-treated with Resveratrol] results in decreased expression of IFT43 mRNA (PMID 19167446)
- [Coumestrol co-treated with 2,3-bis(3'-hydroxybenzyl)butyrolactone] results in increased expression of IGFBP2 mRNA (PMID 19167446)
- [Coumestrol co-treated with 2,3-bis(3'-hydroxybenzyl)butyrolactone] results in increased expression of IGFBP4 mRNA (PMID 19167446)
- [Coumestrol co-treated with 2,3-bis(3'-hydroxybenzyl)butyrolactone] results in decreased expression of IGFBP5 mRNA (PMID 19167446)
- [Coumestrol co-treated with Resveratrol] results in decreased expression of IGFBP5 mRNA (PMID 19167446)
- [Coumestrol co-treated with 2,3-bis(3'-hydroxybenzyl)butyrolactone] results in increased expression of IGFLR1 mRNA (PMID 19167446)
- [Coumestrol co-treated with Resveratrol] results in increased expression of IL17RB mRNA (PMID 19167446)
- [Coumestrol co-treated with 2,3-bis(3'-hydroxybenzyl)butyrolactone] results in decreased expression of IL1R1 mRNA (PMID 19167446)
- [Coumestrol co-treated with 2,3-bis(3'-hydroxybenzyl)butyrolactone] results in increased expression of IL20 mRNA (PMID 19167446)
- [Coumestrol co-treated with Resveratrol] results in increased expression of IL20 mRNA (PMID 19167446)
- [Coumestrol co-treated with Resveratrol] results in increased expression of IL6ST mRNA (PMID 19167446)
- [Coumestrol co-treated with 2,3-bis(3'-hydroxybenzyl)butyrolactone] results in increased expression of ILF2 mRNA (PMID 19167446)
- [Coumestrol co-treated with Resveratrol] results in increased expression of IMMP1L mRNA (PMID 19167446)
- [Coumestrol co-treated with 2,3-bis(3'-hydroxybenzyl)butyrolactone] results in increased expression of INCENP mRNA (PMID 19167446)
- [Coumestrol co-treated with Resveratrol] results in increased expression of INCENP mRNA (PMID 19167446)
- [Coumestrol co-treated with 2,3-bis(3'-hydroxybenzyl)butyrolactone] results in decreased expression of INHBB mRNA (PMID 19167446)
- [Coumestrol co-treated with 2,3-bis(3'-hydroxybenzyl)butyrolactone] results in increased expression of INO80E mRNA (PMID 19167446)
- [Coumestrol co-treated with 2,3-bis(3'-hydroxybenzyl)butyrolactone] results in increased expression of INSIG1 mRNA (PMID 19167446)
- [Coumestrol co-treated with Resveratrol] results in increased expression of INSIG1 mRNA (PMID 19167446)
- [Coumestrol co-treated with Resveratrol] results in increased expression of INTS7 mRNA (PMID 19167446)
- [Coumestrol co-treated with 2,3-bis(3'-hydroxybenzyl)butyrolactone] results in decreased expression of IP6K2 mRNA (PMID 19167446)
- [Coumestrol co-treated with Resveratrol] results in increased expression of IPO9 mRNA (PMID 19167446)
- [Coumestrol co-treated with 2,3-bis(3'-hydroxybenzyl)butyrolactone] results in decreased expression of IQCK mRNA (PMID 19167446)
- [Coumestrol co-treated with Resveratrol] results in decreased expression of IQCK mRNA (PMID 19167446)
- [Coumestrol co-treated with 2,3-bis(3'-hydroxybenzyl)butyrolactone] results in increased expression of IQGAP3 mRNA (PMID 19167446)
